tRNA-uridine 2-thiolation (cytoplasmic)

Organism: Homo sapiens
Source: HumanCyc (gene list; steps from MetaCyc)

Reactions in order:
1. L-cysteine + an L-cysteine desulfurase => L-alanine + an [L-cysteine desulfurase]-S-sulfanyl-L-cysteine (EC 2.8.1.7; RXN0-308)
   enzyme: cysteine desulfurase, encoded by NFS1; located in cytosol; evidence: experimental, PMID 18650437. Note: NFS1 has been idetified as a human homolog of bacterial NifS genes [PMID 9885568]. The enzyme is an L-cysteine desulfurase that has been proposed to supply the inorganic sulfur in iron-sulfur clusters. In human cells, different forms of the protein that localize either to mitochondria or to the cytosol and nucleus are synthesized from a single transcript through initiation at alternative inframe AUGs, and initiation site selection varies according to the pH of the medium or cytosol [PMID 9885568]. A variant of NFS1 was purified in conjunction with Isd11 in a heterologous expression system in Escherichia coli, and the kinetic parameters of the purified protein were determined. The purified NFS1 interacted specifically with the sufurylase domain of HS04742, and transferred sulfur from L-cysteine to MOCS3 via an NFS1-bound persulfide intermediate [PMID 18650437].
2. an [L-cysteine desulfurase]-S-sulfanyl-L-cysteine + a [3-mercaptopyruvate sulfurtransferase]-L-cysteine => an [L-cysteine desulfurase]-L-cysteine + a [3-mercaptopyruvate sulfurtransferase]-S-sulfanyl-L-cysteine (EC 2.8.1; RXN-18705)
   enzyme: cysteine desulfurase:TUM1 sulfurtransferase, encoded by MPST; located in mitochondrial lumen
3. a [3-mercaptopyruvate sulfurtransferase]-S-sulfanyl-L-cysteine + a [MOCS3 protein]-L-cysteine => a [3-mercaptopyruvate sulfurtransferase]-L-cysteine + a [MOCS3]-S-sulfanylcysteine (EC 2.8.1; RXN-18704)
   enzyme: TUM1:MOCS3 sulfurtransferase, encoded by MOCS3
4. a ubiquitin-related modifier 1 + ATP + H+ => a carboxy-adenylated-[ubiquitin-related modifier 1] + diphosphate (EC 2.7.7; RXN-18700)
   enzyme: URM1 adenylyltransferase, encoded by MOCS3
5. a carboxy-adenylated-[ubiquitin-related modifier 1] + a [MOCS3]-S-sulfanylcysteine + a reduced two electron carrier => a thiocarboxylated-[ubiquitin-related modifier 1] + a [MOCS3 protein]-L-cysteine + AMP + an oxidized electron carrier + H+ (EC 2.8.1; RXN-18701)
   enzyme: URM1 sulfurtransferase, encoded by MOCS3
   follows step 3
6. S-adenosyl-L-methionine + a carboxymethyluridine34 in tRNA => a 5-(2-methoxy-2-oxoethyl)uridine34 in tRNA + S-adenosyl-L-homocysteine (EC 2.1.1.229; RXN-12461)
   enzyme: tRNA (carboxymethyluridine34-5-O)-methyltransferase, encoded by ALKBH8 + TRMT112; located in ribosome
7. a 5-(2-methoxy-2-oxoethyl)uridine34 in tRNA + a thiocarboxylated-[ubiquitin-related modifier 1] + ATP + H2O => a 5-(2-methoxy-2-oxoethyl)2-thiouridine34 in tRNA + a ubiquitin-related modifier 1 + AMP + diphosphate + 2 H+ (EC 2.8.1; RXN-18699)
   enzyme: tRNA-5-(2-methoxy-2-oxoethyl)uridine 2-sulfurtransferase, encoded by CTU2 + CTU1; cofactors: a [3Fe-4S] iron-sulfur cluster
   follows step 5

Genes (14): NFS1, MPST, MOCS3, ALKBH8, TRMT112, CTU2, CTU1, ELP1, ELP2, ELP3, ELP4, ELP5, ELP6, URM1

Identifier: PWY-7888
Synonyms: URM1-based tRNA 2-thiolation
Pathway class: Nucleic Acid Processing
Expected taxonomic range: Eukaryota
